Clec12a: innate immunity interactions
Curated in InnateDB. Organism: Mus musculus.

Clec12a interacts with Runx3 (physical association; Clec12a dna). chromatin immunoprecipitation array, dendritic cell, bone marrow, PMID 24204843